Regulated operon: yeaA-ydjP-ydjO
Species: Bacillus subtilis 168
Database: DBTBS 4.1

Genes
Genes Synonyms Direction Genome position Function COG ID
yeaA ydjQ - 682375..683364

 
ydjP
- 681547..682362 COG0596R
ydjO
- 681255..681464

x1004-BAC  

Operon evidence: Genome analysis; downstream gene is on the opposite strand
Reference: Huang X, et al. (1999)

Promoters

Binding factor Regulation Location Absolute position Binding seq.(cis-element) Experimental evidence
SigW Promoter -37:+6 683385..683427 CTTTATGAAACCTTTGGCCCTATTTATCGTATTACGTAAAAAC Huang X, et al. (1999): S1
Cao M, et al. (2002): AR

Terminator

No Data
